MNXR202651: reaction in the MetaNetX namespace

Reaction: (2S)-2-hydroxy-3,3-dimethylbutanenitrile (MNXM1379840) = hydrogen cyanide (MNXM727657) + 2,2-dimethylpropanal (MNXM88042)
Mass and charge balanced.
Compounds:
- (2S)-2-hydroxy-3,3-dimethylbutanenitrile (MNXM1379840; chebi:197355), C6H11NO, charge 0, SMILES CC(C)(C)[C@H](O)C#N
- hydrogen cyanide (MNXM727657; chebi:18407), CHN, charge 0, SMILES [H]C#N
- 2,2-dimethylpropanal (MNXM88042; chebi:141557), C5H10O, charge 0, SMILES CC(C)(C)C=O

The same reaction in each source database:
- Rhea 77407: 2,2-dimethylpropanal + hydrogen cyanide = (2S)-2-hydroxy-3,3-dimethylbutanenitrile
